Organism: Saccharomyces cerevisiae S288C
General function: Energy production and conversion
Specific function: Subunit of the peripheral V1 complex of vacuolar ATPase. V-ATPase is responsible for acidifying a variety of intracellular compartments in eukaryotic cells, thus providing most of the energy required for transport processes in the vacuolar system

Gene Ontology
Component: macromolecular complex; protein complex; proton-transporting two-sector ATPase complex, catalytic domain
Function: transporter activity; transmembrane transporter activity; substrate-specific transmembrane transporter activity; ion transmembrane transporter activity; cation transmembrane transporter activity; active transmembrane transporter activity; inorganic cation transmembrane transporter activity; primary active transmembrane transporter activity; P-P-bond-hydrolysis-driven transmembrane transporter activity; monovalent inorganic cation transmembrane transporter activity; ATPase activity, coupled to transmembrane movement of substances; hydrogen ion transmembrane transporter activity; proton-transporting ATPase activity, rotational mechanism
Process: nucleoside phosphate metabolic process; nucleotide metabolic process; purine nucleotide metabolic process; metabolic process; purine nucleotide biosynthetic process; purine nucleoside triphosphate biosynthetic process; purine ribonucleoside triphosphate biosynthetic process; ATP biosynthetic process; ATP synthesis coupled proton transport; nitrogen compound metabolic process; cellular nitrogen compound metabolic process; nucleobase, nucleoside, nucleotide and nucleic acid metabolic process; nucleobase, nucleoside and nucleotide metabolic process

References
PMID 7797485, PMID 9169868, PMID 7831318, PMID 11283612, PMID 14562106

Protein: V-type proton ATPase subunit D (VMA8, YEL051W, UniProt P32610); also called V-ATPase subunit D, Vacuolar proton pump subunit D